MNXR110873: hydrogen:(acceptor) oxidoreductase

Reaction: Reduced acceptor = H2 + Acceptor
Not balanced or not checked.
Compounds:
- Reduced acceptor (MNXM1102419; keggC:C00030)
- H2 (MNXM1108018; chebi:18276), H2, charge 0, SMILES [H][H]
- Acceptor (MNXM8975; keggC:C00028)
EC numbers: 1.12.99.6 (hydrogenase (acceptor))

The same reaction in each source database:
- KEGG R07182 (hydrogen:(acceptor) oxidoreductase): Hydrogen + Acceptor <=> Reduced acceptor
